Possible Homo sapiens genes, matched automatically to the figure's text: LDHA, LDHB, LDHC

Caption: Two views of aerobic glycolysis. The classic view depicts pyruvate as the glycolytic pathway’s end-product (green arrows, left panel) and thus as the pathway that should not be affected by an LDH inhibitor such as malonate in supplying pyruvate to mitochondria. The results shown in Figures and cannot be explained by this view. The alternative view of the aerobic glycolytic pathway postulates lactate to be its end-product (green arrows, right panel, Schurr, ). Since glycolytically produced lactate must be converted to pyruvate to allow the latter to enter the TCA cycle, this alternative view explains the ability of malonate to interfere with glucose-supported neuronal function as shown in Figure (right side histograms). However, over time, malonate’s weaker inhibiting activity of the reaction converting pyruvate to lactate shifts the glycolytic conversion of glucose from lactate to pyruvate until the latter becomes the main glycolytic end-product and the mitochondrial substrate (broken arrow, right panel), relieving the suppression of neuronal function observed earlier when glucose is the energy substrate (Figure ).
Paper: Aerobic Production and Utilization of Lactate Satisfy Increased Energy Demands Upon Neuronal Activation in Hippocampal Slices and Provide Neuroprotection Against Oxidative Stress. Avital Schurr, et al. Front Pharmacol. 2011;2:96. PMC3257848, F7
Pathway figure: Two views of aerobic glycolysis
